Reaction: (2S)-2-acetolactate + H(+) = ACTN + CO2
Mass and charge balanced.

The same reaction in each source database:
- ModelSEED: H+ + ALCTT = CO2 + ACTN

Names: 2-Acetolactate carboxy-lyase; R02947; acetolactate decarboxylase
EC numbers: 4.1.1.5 (acetolactate decarboxylase)
Source identifiers: ModelSEED rxn02113
MetaNetX MNXR134335
